L3mbtl1: innate immunity interactions
Curated in InnateDB. Organism: Mus musculus.

- Dmc1 interacts with L3mbtl1 (physical association; Dmc1 dna). chromatin immunoprecipitation assay, fibroblast, embryonic fibroblast cell line, PMID 21085687
- Paqr6 interacts with L3mbtl1 (physical association; Paqr6 dna). chromatin immunoprecipitation assay, fibroblast, embryonic fibroblast cell line, PMID 21085687
- Rims3 interacts with L3mbtl1 (physical association; Rims3 dna). chromatin immunoprecipitation assay, fibroblast, embryonic fibroblast cell line, PMID 21085687